Relations of Homo sapiens lactose in Recon X, through Pathway Commons
The pairs below are inferred automatically from reactions and complexes. Any citations are for those, not for the pair itself.

lactose is produced from D-glucopyranose [PMID 11419947]; UDP-D-galactose(2-) [PMID 11419947]; lactose 6'-phosphate [PMID 3109378].
lactose is used to produce D-galactopyranose [PMID 39554, 1755850, 1794986, 1953646, 2111707, 3143362 and 7 more]; D-glucopyranose [PMID 39554, 1755850, 1794986, 1953646, 2111707, 3143362 and 7 more]; lactose 6'-phosphate [PMID 3109378].
lactose reacts with hydrogenphosphate [PMID 3109378].